Pathway figure: Bile acid metabolism and signaling in cholestasis, inflammation and cancer
Paper: Bile acid metabolism and signaling in cholestasis, inflammation and cancer. Tiangang Li, et al. Adv Pharmacol. ;74:263-302. PMC4615692, F2

Caption: Bile acids, after synthesis, are secreted into the bile where bile acids, cholesterol and phospholipids form micelles. Food intake stimulates the gallbladder to release bile acids into the small intestine. Conjugated bile acids are efficiently re-absorbed in the ileum by active transport systems in the ileum, and a small amount of un-conjugated bile acids is reabsorbed by passive diffusion in the small and large intestine. Less than 5% of the bile acids is lost through fecal excretion, which is compensated by de novo synthesis in the liver. At the canalicular membrane of the hepatocytes, the bile salt export pump (BSEP) is the primary bile acid efflux transporter, while the multidrug resistance-associated protein-2 (MRP-2) can also secrete organic substrates including bile acids, bilirubin and glutathione. ABCG5 and ABCG8 form heterodimers and transport cholesterol into the bile, and multidrug resistance-2 (MDR2) is responsible for phospholipid secretion. At the basolateral membrane of the hepatocytes, The Na+-dependent taurocholate transporter (NTCP) is mainly responsible for Na+-dependent uptake of conjugated bile acids. The microsomal epoxide hydrolase (mEH) may also mediate Na+-dependent uptake of conjugated bile acids. The organic anion transporters (OATPs) show substrate specificity for unconjugated bile acids. At the basolateral membrane of the hepatocytes, organic solute transporters OSTα and OSTβ heterodimers, MRP3 and MRP4 secrete bile acids into the systemic circulation. In cholestasis, this pathway is induced and leads to subsequent renal bile acid excretion. In the intestine, the apical sodium-dependent bile acid transport (ASBT) mediates bile acid uptake in the ileum. Intracellular bile acids are bound to the intestinal bile acid binding protein (I-BABP) and are transported to the basolateral membrane where bile acids is secreted into the portal circulation by the OSTα and OSTβ heterodimer.
